Curated chemical-gene interactions, Comparative Toxicogenomics Database
Organism: Bos taurus

Interactions in context:
- Memantine inhibits the reaction [the compound results in decreased activity of and results in increased phosphorylation of ACHE protein] (PMID 33831382)
- Memantine metabolite inhibits the reaction [the compound results in decreased activity of and results in increased phosphorylation of ACHE protein] (PMID 33831382)
- the compound results in decreased activity of and results in increased phosphorylation of ACHE protein (PMID 33831382)

Compound: Soman (MeSH D012999)
